CHAMP1 (Homo sapiens): relations recorded in Comparative Toxicogenomics Database
Pathway Commons computed the links between genes from records about chemicals. Many just mean that two genes share a chemical or a treatment in the cited papers.

CHAMP1 has its state changed by OGA.
CHAMP1 is affected by 2,3,7,8-tetrachlorodibenzodioxine [PMID 29704546]; CH-223191 [PMID 29704546]; Delta(9)-tetrahydrocannabinol [PMID 29691375, 30283037]; FR900359 [PMID 37730182]; Zinc deficiency [PMID 18593933]; atrazine [PMID 22378314]; benzo[a]pyrene [PMID 32234424]; cadmium atom [PMID 35301059]; caffeine [PMID 35688186]; cobalt dichloride [PMID 19320972]; copper(II) oxide [PMID 25470785]; copper(II) sulfate [PMID 19549813]; coumarin [PMID 35688186]; dicrotophos [PMID 28302478]; disodium selenite [PMID 18175754]; doxorubicin [PMID 29803840]; enzyme inhibitor [PMID 23301498]; formaldehyde [PMID 20655997]; iron dichloride [PMID 35984750]; ivermectin [PMID 32959892]; ozone [PMID 35430440]; quercetin [PMID 35688186]; temozolomide [PMID 31758290]; valproic acid [PMID 29154799].